# hypothetical protein (putative pseudogene) (PA2139)

Organism: Pseudomonas aeruginosa PAO1
Location: Cytoplasmic Membrane